MNXR123247: O-antigen ligase

Reaction: E. coli MLPS + di-trans,octa-cis-undecaprenyl diphosphate + H(+) = 4,6-pyr-alpha-D-Gal-(1->4)-beta-D-GlcA-(1->3)-2-O-Ac-alpha-D-Gal-(1->3)-alpha-L-Fuc-(1->4)-3-O-Ac-alpha-L-Fuc-(1->3)-alpha-D-Glc-PP-Und + lipid A-core oligosaccharide (E. coli K-12 core type)
Mass and charge balanced.
Compounds:
- E. coli MLPS (MNXM1106985; metacycM:CPD0-1101), C205H344N2O122P4, charge -12, SMILES CCCCCCCCCCCCCC(=O)O[C@H](CCCCCCCCCCC)CC(=O)O[C@@H]1[C@@H](NC(=O)C[C@@H](CCCCCCCCCCC)OC(=O)CCCCCCCCCCC)[C@H](OC[C@H]2O[C@H](OP(=O)([O-])[O-])[C@H](NC(=O)C[C@H](O)CCCCCCCCCCC)[C@@H](OC(=O)C[C@H](O)CCCCCCCCCCC)[C@@H]2O)O[C@H](CO[C@]2(C(=O)[O-])C[C@@H](O[C@]3(C(=O)[O-])C[C@@H](O)[C@@H](O)[C@@H]([C@H](O)CO)O3)[C@@H](O[C@H]3O[C@H]([C@@H](O)CO)[C@@H](OP(=O)([O-])[O-])[C@H](O[C@H]4O[C@H]([C@H](O)CO[C@H]5O[C@H]([C@@H](O)CO)[C@@H](O)[C@H](O)[C@@H]5O)[C@@H](OP(=O)([O-])[O-])[C@H](O[C@H]5O[C@H](CO[C@H]6O[C@H](CO)[C@H](O)[C@H](O)[C@H]6O)[C@@H](O)[C@H](O[C@H]6O[C@H](CO)[C@@H](O)[C@H](O)[C@H]6O[C@H]6O[C@H](CO[C@H]7O[C@H]([C@@H](O)CO[C@@H]8O[C@H](CO)[C@@H](O)[C@H](O[C@@H]9O[C@@H](C)[C@@H](O[C@@H]%10O[C@@H](C)[C@@H](O)[C@@H](O[C@H]%11O[C@H](CO)[C@H](O)[C@H](O[C@@H]%12O[C@H](C(=O)[O-])[C@@H](O[C@H]%13O[C@@H]%14CO[C@@](C)(C(=O)[O-])O[C@@H]%14[C@H](O)[C@H]%13O)[C@H](O)[C@H]%12O)[C@H]%11OC(C)=O)[C@@H]%10O)[C@@H](OC(C)=O)[C@@H]9O)[C@H]8O)[C@@H](O)[C@H](O)[C@@H]7O)[C@@H](O)[C@H](O)[C@H]6O)[C@H]5O)[C@@H]4O)[C@@H]3O)[C@@H]([C@H](O)CO)O2)[C@H]1OP(=O)([O-])[O-]
- di-trans,octa-cis-undecaprenyl diphosphate (MNXM1364683; chebi:58405), C55H89O7P2, charge -3, SMILES CC(C)=CCC/C(C)=C/CC/C(C)=C/CC/C(C)=C\CC/C(C)=C\CC/C(C)=C\CC/C(C)=C\CC/C(C)=C\CC/C(C)=C\CC/C(C)=C\CC/C(C)=C\COP(=O)([O-])OP(=O)([O-])[O-]
- H(+) (MNXM1; mnx:PROTON), H, charge 1, SMILES [H+]
- 4,6-pyr-alpha-D-Gal-(1->4)-beta-D-GlcA-(1->3)-2-O-Ac-alpha-D-Gal-(1->3)-alpha-L-Fuc-(1->4)-3-O-Ac-alpha-L-Fuc-(1->3)-alpha-D-Glc-PP-Und (MNXM1132786; metacycM:CPD-24196), C98H152O40P2, charge -4, SMILES CC(=O)O[C@H]1[C@@H](O[C@H]2[C@H](O)[C@H](O[C@H]3[C@@H](OC(C)=O)[C@H](O)[C@H](O[C@@H]4[C@@H](O)[C@@H](OP(=O)([O-])OP(=O)([O-])OC/C=C(/C)CC/C=C(/C)CC/C=C(/C)CC/C=C(/C)CC/C=C(/C)CC/C=C(/C)CC/C=C(/C)CC/C=C(/C)CC/C=C(\C)CC/C=C(\C)CCC=C(C)C)O[C@H](CO)[C@H]4O)O[C@H]3C)O[C@@H](C)[C@H]2O)O[C@H](CO)[C@H](O)[C@@H]1O[C@@H]1O[C@H](C(=O)[O-])[C@@H](O[C@H]2O[C@@H]3CO[C@@](C)(C(=O)[O-])O[C@@H]3[C@H](O)[C@H]2O)[C@H](O)[C@H]1O
- lipid A-core oligosaccharide (E. coli K-12 core type) (MNXM1372373; metacycM:CPD-21359), C162H282N2O89P4, charge -10, SMILES CCCCCCCCCCCCCC(=O)O[C@H](CCCCCCCCCCC)CC(=O)O[C@@H]1[C@@H](NC(=O)C[C@@H](CCCCCCCCCCC)OC(=O)CCCCCCCCCCC)[C@H](OC[C@H]2O[C@H](OP(=O)([O-])[O-])[C@H](NC(=O)C[C@H](O)CCCCCCCCCCC)[C@@H](OC(=O)C[C@H](O)CCCCCCCCCCC)[C@@H]2O)O[C@H](CO[C@]2(C(=O)[O-])C[C@@H](O[C@]3(C(=O)[O-])C[C@@H](O)[C@@H](O)[C@@H]([C@H](O)CO)O3)[C@@H](O[C@H]3O[C@H]([C@@H](O)CO)[C@@H](OP(=O)([O-])[O-])[C@H](O[C@H]4O[C@H]([C@H](O)CO[C@H]5O[C@H]([C@@H](O)CO)[C@@H](O)[C@H](O)[C@@H]5O)[C@@H](OP(=O)([O-])[O-])[C@H](O[C@H]5O[C@H](CO[C@H]6O[C@H](CO)[C@H](O)[C@H](O)[C@H]6O)[C@@H](O)[C@H](O[C@H]6O[C@H](CO)[C@@H](O)[C@H](O)[C@H]6O[C@H]6O[C@H](CO[C@H]7O[C@H]([C@@H](O)CO)[C@@H](O)[C@H](O)[C@@H]7O)[C@@H](O)[C@H](O)[C@H]6O)[C@H]5O)[C@@H]4O)[C@@H]3O)[C@@H]([C@H](O)CO)O2)[C@H]1OP(=O)([O-])[O-]
EC numbers: 2.4.99.26 (O-antigen ligase)

The same reaction in each source database:
- MetaCyc RXN0-5294: 4,6-pyr-alpha-D-Gal-(1->4)-beta-D-GlcA-(1->3)-2-O-Ac-alpha-D-Gal-(1->3)-alpha-L-Fuc-(1->4)-3-O-Ac-alpha-L-Fuc-(1->3)-alpha-D-Glc-PP-Und + lipid A-core oligosaccharide (E. coli K-12 core type) => E. coli MLPS + di-trans,octa-cis-undecaprenyl diphosphate + H+
